MNXR164493: reaction in the MetaNetX namespace

Reaction: 3-(1H-indol-3-yl)propanoate cation radical + superoxide + H(+) = kynurate
Mass and charge balanced.

The same reaction in each source database:
- MetaCyc RXN-19900: 3-(1H-indol-3-yl)propanoate cation radical + superoxide + H+ => kynurate
- ModelSEED rxn40694: H+ + O2- + 3-(1H-indol-3-yl)propanoate cation radical = kynurate
